Organism: Mus musculus

Ligands in cell-cell communication lists:
- Tlr2 (Toll-like receptor 2): listed by Ding 2016
- Tlr4 (Toll-like receptor 4): listed by Ding 2016

Receptor: Hspa4
Protein name: Heat shock 70 kDa protein 4